Reaction: Carlactone <=> (11R)-Carlactonoic acid
KEGG reaction R13560

[Equation]
Carlactone <=> (11R)-Carlactonoic acid

[Compounds]
  Carlactone (C20693, C19H26O3)
  (11R)-Carlactonoic acid (C23076, C19H24O5)

[Orthologs]
  carlactone C-19 oxidase (CYP711A1, K20771): Arabidopsis CYP711A1
